MRPL34: innate immunity interactions
Curated in InnateDB. Organism: Homo sapiens.

APP interacts with MRPL34 (physical association). protein array, PMID 21832049